A pathway in Homo sapiens.

Steps of the pathway (the order is not curated; it follows the arrows of the diagram):
1. EGFR leads to ERBB2
2. EGFR leads to EGFR
3. EGFR leads to Internalization, degradation and recycling of EGFR
4. REPS2 leads to RALBP1
5. REPS2 leads to ASAP1
6. GRB10 leads to MAP4K1 {P}
7. PTK2 {P} leads to SRC
8. SRC leads to PLSCR1
9. PLSCR1 leads to (SHC1 {P}, GRB2 {P})
10. (SHC1 {P}, GRB2 {P}) leads to SOS1
11. SOS1 leads to (CRK, ABL1, CRKL)
12. SOS1 leads to KRAS {GTP}
13. (CRK, ABL1, CRKL) leads to EPS8
14. EPS8 leads to (CDC42 {GTP}, RAC1 {GTP}) (dashed line)
15. (CDC42 {GTP}, RAC1 {GTP}) leads to PAK1 {P} (dashed line)
16. PAK1 {P} leads to NCOA3 {P} (PAK1 phosphorylates NCOA3 and this phosphorylation is critical for its interaction with EGFR and FAK in HeLa and 293T cells.)
17. PAK1 {P} leads to STMN1 {P} (dashed line)
18. PAK1 {P} leads to (MAP3K1 {P}, MAP3K4 {P}) (dashed line)
19. NCOA3 {P} leads to SRC ([20159552])
20. (MAP3K1 {P}, MAP3K4 {P}) leads to MAPK8 {P} (dashed line)
21. KRAS {GTP} leads to BRAF {P}
22. BRAF {P} leads to RAF1
23. RAF1 leads to MAP2K1 (RAF1 phosphorylates MEK1 at Ser-218 ans Ser-222 upon stimulation of EGF receptor in NIH3T3 and HeLa cells respectively.; RAF1 interacts with MAP2K1 upon stimulation of EGFR with EGF in 293T cells.)
24. CBL {P} leads to EGFR (Ubiquitination of EGFR by CBLB in MDA-MB-468 breast cancer cells under EGF stimulation.)
25. CSK {P} leads to DOK2 {P}
26. CSK {P} inhibits SRC
27. DOK2 {P} leads to RASA1 {P}
28. SHC1 leads to PLSCR1 (PLSCR1 interacts with SHC1 upon stimulation of EGF receptor with EGF in A431 cells.)
29. SHC1 leads to TNK2 {P}
30. INPPL1 {P} leads to PIP2 (dashed line)
31. PIP2 leads to PIP3 (dashed line)
32. PIP3 leads to PIP2 (dashed line)
33. PTK6 {P} leads to PXN (PXDN)
34. JAK2 leads to STAT1
35. JAK2 leads to STAT3 {P}
36. STAT1 leads to STAT3 {P} (STAT1 interacts with STAT3 upon stimulation of EGFR with EGF in HEK293 cells.)
37. STAT1 leads to STAT1 {P} (dashed line)
38. STAT3 {P} leads to PIAS3
39. STAT3 {P} leads to STAT3 {P} (dashed line)
40. PIAS3 leads to PIAS3 (dashed line)
41. STAT3 {P} -> COX2 (transcription/translation)
42. JAK1 leads to STAT1
43. JAK1 leads to STAT3 {P}
44. CBL leads to EGFR (Ubiquitination of EGFR by CBLB in MDA-MB-468 breast cancer cells under EGF stimulation.)
45. CBL leads to SH3KBP1
46. EGFR leads to SRC {P} (EGF stimulates the interaction between EGFR and SRC in COS and NIH 3T3 cells)
47. EGFR leads to EPS8 (Phosphorylation of EPS8 by EGFR under stimulation in NIH-3T3 cells.; EGF stimulates the interaction between EGFR and EPS8 in 3T3 cells.)
48. EGFR leads to PLSCR1 (PLSCR1 interacts with EGFR upon stimulation of EGF receptor with EGF in A431 cells.)
49. EGFR leads to TNK2 {P}
50. EGFR leads to ATXN2 (EGF stimulates the interacts of EGFR and ATXN2 in mouse brain.)
51. SRC {P} leads to CAV2
52. SRC {P} leads to PLSCR1 (SRC phosphorylates PLSCR1 at Tyr-69 and Tyr-74 upon EGF receptor stimulation in A431 cells.)
53. SH3KBP1 leads to ASAP1
54. SH3KBP1 leads to INPP5D
55. SH3KBP1 leads to SH3GL2
56. PLCG1 {P} leads to PTK2B {P} (dashed line)
57. PTK2B {P} leads to PXN (PXDN)
58. DNM1 leads to SH3GL3
59. IP3 leads to Ca2+ (dashed line)
60. Ca2+ leads to CAMK2A (dashed line)
61. CAMK2A leads to EGFR
62. DAG leads to PRKCA {P} (dashed line)
63. PRKCA {P} leads to PEBP1
64. PEBP1 inhibits RAF1
65. MAPK14 {P} leads to PRKCD {P}
66. MAPK14 {P} leads to ELK1 {P} (dashed line)
67. PRKCD {P} leads to SP1
68. SP1 leads to SP1 {P} (dashed line)
69. SP1 {P} leads to JUN
70. JUN leads to FOS
71. (PRKCZ {P}, PRKCI {P}, PRKCA {P}, PRKCB {P}) leads to MTOR {P} (dashed line)
72. (PRKCZ {P}, PRKCI {P}, PRKCA {P}, PRKCB {P}) leads to NFKB pathway (dashed line)
73. MTOR {P} leads to RPS6KB1 {P}
74. MTOR {P} leads to EIF4EBP1 {P}
75. EGFR leads to STAT3 {P}
76. EGFR leads to E2F1
77. EGFR leads to PCNA
78. E2F1 -> MYBL2 RNA (transcription/translation)
79. STAT5A {P} -> AURKA RNA (transcription/translation)
80. NEDD8 leads to EGFR
81. EGFR leads to IQSEC1 + ERRFI1 {P}
82. EGFR leads to VAV2 {P}
83. EGFR leads to EPS15 {Ub, P} (EGFR phosphorylates EPS15 at Tyr-850 in COS7 and HeLa cells respectively.; EPS15 interacts with EGFR upon EGF stimulation in HER14 cells.)
84. EGFR leads to CAV2 (EGFR interacts CAV1)
85. EGFR leads to HGS {P, Ub} (12953068 15828871 11687594 15314609 19534553)
86. IQSEC1 leads to ARF6 {GTP}
87. ARF6 {GTP} leads to ASAP1
88. VAV2 {P} leads to RALBP1 (dashed line)
89. PTPN12 leads to JAK2
90. GRB2 {P} leads to REPS2
91. GRB2 {P} leads to SOS1
92. SOS1 leads to HRAS {GTP}
93. SOS1 leads to ABI1
94. ABI1 leads to EPS8
95. GRB2 {P} leads to PTPN11 {P}
96. PTPN11 {P} leads to EGFR (SHP2 dephosphorylates EGFR phosphorylated at Tyr 992)
97. PTPN11 {P} leads to GAB1 {P} (10788507, 8596638, 14665621)
98. PTPN11 {P} leads to PXN (PXDN)
99. (SHC1 {P}, GRB2 {P}) leads to GAB1 {P}
100. (SHC1 {P}, GRB2 {P}) leads to PLCG1 {P}
101. (SHC1 {P}, GRB2 {P}) leads to PIK3R1
102. CBLC leads to PLCG1 {P}
103. CBLC leads to PIK3R1
104. NCK2 leads to DOK2 {P}
105. NCK2 leads to PAK1 {P} (20159588, 20159552)
106. SHC1 {P} leads to (CRK, ABL1, CRKL)
107. CAV1 leads to DNM1 + PLD1
108. STAM {P} leads to USP8
109. USP8 leads to EGFR
110. USP6NL leads to EPS8
111. USP6NL leads to RAB5A
112. RAB5A leads to RIN1 {P}
113. SRC leads to EGFR (SRC phosphorylates EGFR at Tyr869 and 1125 in NeoR and 5HR cells)
114. SRC leads to GAB2 {P}
115. SRC leads to PLCG1 {P}
116. SRC leads to SH2D2A (dashed line)
117. SRC leads to STAT5B {P} (dashed line)
118. GAB2 {P} leads to PIK3R1
119. SH2D2A leads to MAP3K2 {p}
120. MAP3K2 {p} leads to MAP2K5
121. MAP2K5 leads to MAPK7
122. MAPK7 leads to GJA1
123. MAPK7 leads to MAPK7 (dashed line)
124. MAPK7 leads to (MEF2D, MEF2A, MEF2C) (dashed line)
125. MAPK7 leads to ELK4
126. (VAV2 {P}, VAV3 {P}, VAV1 {P}) leads to (CDC42 {GTP}, RAC1 {GTP}) (dashed line)
127. CBLC leads to ATXN2
128. BCAR1 {P} leads to CRK
129. BCAR1 {P} leads to RAC1 {GTP} (dashed line)
130. PLD1 leads to DNM1
131. SOS2 leads to HRAS {GTP}
132. HRAS {GTP} leads to RALGDS
133. HRAS {GTP} leads to RALB {GTP} + RALA {GTP} (dashed line)
134. HRAS {GTP} leads to RAF1
135. HRAS {GTP} leads to (MAP3K1 {P}, MAP3K4 {P})
136. RALGDS leads to RAP1A {GTP}
137. RAP1A {GTP} leads to RALB {GTP} (dashed line)
138. RALB {GTP} leads to RALBP1
139. RALBP1 leads to (CDC42 {GTP}, RAC1 {GTP}) (dashed line)
140. ARHGEF1 leads to SH3KBP1
141. STXBP1 inhibits PLD2
142. PLCE1 leads to HRAS {GTP}
143. PLCE1 leads to RAP1A {GTP}
144. ITCH leads to SH3GL2
145. NEDD4 leads to TNK2 {P}
146. PLD1 leads to RALA {GTP}
147. GRIM19 (NDUFA13) inhibits STAT3 {P}
148. PIK3C2B leads to PDPK1 (dashed line)
149. PDPK1 leads to AKT1 {P}
150. PDPK1 leads to (PRKCZ {P}, PRKCI {P}, PRKCA {P}, PRKCB {P}) (dashed line)
151. AKT1 {P} inhibits FOXO4 (this step inhibits FOXO1)
152. AKT1 {P} leads to MTOR {P}
153. STAT5A leads to STAT5B {P} (dashed line)
154. CDC42 {GTP} leads to ROCK1 (dashed line)
155. CDC42 {GTP} leads to (MAP3K1 {P}, MAP3K4 {P}) (dashed line)
156. ROCK1 leads to LIMK2 (dashed line)
157. LIMK2 leads to CFL1
158. CFL1 leads to Regulation of actin polymerization (dashed line)
159. RICTOR {P} leads to (PRKCZ {P}, PRKCI {P}, PRKCA {P}, PRKCB {P})
160. PRKCZ {P} leads to MAPK7 (PRKCI interacts with ERK5 upon EGF stimulation in HEK293 cells.)
161. MAP2K2 leads to MAPK1
162. MAP2K2 leads to MAP2K1 (dashed line)
163. MAPK1 leads to PTPN5
164. MAPK1 leads to RPS6KA5 {P}
165. PTPN5 leads to MAPK1
166. MAPK9 {P} leads to MAPK8 {P} (dashed line)
167. MAPK8 {P} leads to JUND (dashed line)
168. JUND leads to FOS (JUND interacts with FOS upon stimulation of EGFR with EGF in JEG3 cells.)
169. RPS6KA3 {P} leads to RPS6KA3 (dashed line)
170. RPS6KA3 leads to CREB1
171. RPS6KA3 leads to ATF1
172. MAPK3 (MAPK4) leads to MAPK1 (dashed line)
173. MAPK3 (MAPK4) leads to ELK1 {P}
174. MAPK3 (MAPK4) leads to JUN
175. MAPK3 (MAPK4) leads to JUND
176. MAPK9 {P} leads to JUN
177. MAP3K3 leads to MAP3K3
178. MAP3K3 leads to MAP2K5

Gene products (162): SHC1, STAT5A, RALA, NEDD4, ELK4, MAPK1, MAPK8, ARHGEF1, STMN1, STAT1, EPS15L1, SH3GL3, EGF, INPP5D, PTPN5, ATF1, GRB10, ERRFI1, NDUFA13, MAP3K1, PTK6, RPS6KA2, CSK, PCNA, KRAS, LIMK2, RASA1, ARF6, IQGAP1, EGFR, SP1, BRAF, DOK2, PTPRR, CRK, SH2D2A, MAPK9, NOS3, RPS6KA3, RIN1, CAV2, E2F1, VAV2, SOS2, PTPN12, MTOR, NCK2, MAP3K3, RALGDS, VAV3, CAMK2A, STAT3, MAPK4, SOS1, GAB2, RAP1A, TWIST1, JAK1, CDC42, NCOA3, ATXN2, RAB5A, RPS6KB1, MAPK14, ASAP1, SYNJ1, MAP2K1, RAF1, EPN1, MYBL2, NCK1, STAMBP, CAV1, STAM2, HGS, MAP2K2, CREB1, PLCG1, ERBB2, SPRY2, INPPL1, AURKA, EIF4EBP1, MAP4K1, RICTOR, USP6NL, RPS6KA5, PTK2B, PIK3R2, PLD2, EPS8, RAC1, ABI1, PLSCR1, PIK3R1, MEF2D, GAB1, PLCE1, PLD1, DNM1, JUN, PIAS3, SH3GL2, RPS6KA1, ROCK1, MAP3K4, PRKCD, AP2B1, AKT1, FOXO1, VAV1, PRKCZ, RALB, FOS, PRKCI, PRKCA, SRC, ITCH, ABL1, RALBP1, MAPK7, REPS2, JUND, GRB2, EPS15, USP8, AP2A1, HRAS, PDPK1, IQSEC1, PEBP1, SH3KBP1, TNK2, PTPN11, AP2S1, PRKCB, COX2, FOXO4, FOSB, PTEN, NEDD8, STAM, GJA1, CRKL, JAK2, MAP2K5, BCAR1, MAP3K2, ELK1, STAT5B, PIK3C2B, STXBP1, CBLB, CBL, CBLC, PAK1, CFL1, PTK2, AP2M1, MEF2A, PXDN, MEF2C

This is the pathway: EGF/EGFR signaling
Homo sapiens pathway, WikiPathways WP437
Classified as: epidermal growth factor/neuregulin signaling pathway

Epidermal growth factor receptor (EGFR) also known as ErbB1/HER1 is a member of the ErbB family of receptor tyrosine kinases 
which also includes ErbB2 (Neu, HER2), ErbB3 (HER3) and ErbB4 (HER4). Several ligands such as epidermal growth factor, transforming growth factor-alpha, epigen, 
amphiregulin, betacellulin, heparin-binding EGF and epiregulin are known to specifically bind to EGFR. Epidermal growth factor (EGF) is one of the high affinity 
ligands of EGFR. EGF/EGFR system induces growth, differentiation, migration, adhesion and cell survival through various inter-acting signaling pathways. The binding of 
EGF to the extracellular domain of EGFR induces the dimerization, activation of intrinsic kinase activity and subsequent autophosphorylation of EGFR at multiple residues 
in the cytoplasmic region such as Tyr 1092, Tyr 1172, Tyr 1197, Tyr 1110, Tyr 1016). Activated EGFR recruits various cytoplasmic proteins which transduce and regulate the 
EGFR function. The proteins recruited to active EGFR include many Src homology 2 (SH2) and phosphotyrosine binding (PTB) domain containing proteins which binds to the 
tyrosine phosphorylated residues in EGFR, enzymes which act on EGFR and also various EGFR substrates. One of the adapter proteins, GRB2, binds to the phosphotyrosine 
residue at 1068 and recruits SOS to the membrane. SOS activates GDP/GTP exchange which recruits RAF to the membrane. RAF phosphorylates MEKs, which then activates the 
extracellular signal regulated kinase (ERK). ERK activates a number of transcriptional regulators to induce cell growth and proliferation. GRB2 or other adaptor proteins 
such as GABs recruits PI3Ks, another major mediator of EGFR signaling. PI3Ks convert Phosphatidylinositol-4,5-bisphosphate (PIP2) to Phosphatidylinositol-3,4,5-trisphosphate (PIP3). 
PIP3 binds to PH domain of AKT and recruits it to plasma membrane. PDK1 phosphorylates AKT which in turn regulate the activity of various proteins that mediate cell 
survival. EGFR also activate phospholipase C which hydrolyses PIP2 to generate Inositol trisphosphate (IP3) and 1,2-Diacylglycerol (DAG). IP3 induces the release of Ca2+ 
from endoplasmic reticulum to activate calcium regulated pathways. DAG activates protein kinase C pathway. One of the signaling modules regulated by PKC in EGFR pathway is 
the NFKB module. The protein SRC is a key player in the activation of various pathways such as RAS, PLC and also the STAT proteins in various cells. Other signaling modules 
activated by EGFR include the FAK, JNK, p38MAPK and ERK5 modules. EGFR induces the JNK pathway through the activation of G proteins such as RAC and CDC42 which recruits JNK 
kinases as well as regulate the actin polymerization.  EGFR also translocates from the plasma  membrane to other cellular compartments including nucleus where it directly 
regulate the expression of several genes in cooperation with other transcriptional regulators such as STATs, PCNA and E2F family of proteins. Being a growth, differentiation 
and cell survival factor; mutations and overexpression of EGFR and also the defective regulation of its signal transduction pathways has been established to be associated 
with oncogenesis. Thus, EGFR and its signaling components are promising targets for effective therapy for various cancers. There are several proteins which have been reported 
to regulate the EGFR signaling such as CBL, CSK, PKC and PTEN which promotes endocytosis or reduction in the EGFR activity or its signaling mediators. The major endocytic pathway 
of EGFR is established to be the clathrin coated pits which delivers them to endosomes. The endosomal pathway recycles the membraneous form of EGFR or form multivesicular bodies (MVB) 
and fuse with lysosomes for to the degradation pathway.


Please access this pathway at NetSlim database.

If you use this pathway, please cite the following paper:
Kandasamy, K., Mohan, S. S., Raju, R., Keerthikumar, S., Kumar, G. S. S., Venugopal, A. K., Telikicherla, D., Navarro, J. D., Mathivanan, S., Pecquet, C., Gollapudi, S. K., Tattikota, S. G., Mohan, S., Padhukasahasram, H., Subbannayya, Y., Goel, R., Jacob, H. K. C., Zhong, J., Sekhar, R., Nanjappa, V., Balakrishnan, L., Subbaiah, R., Ramachandra, Y. L., Rahiman, B. A., Prasad, T. S. K., Lin, J., Houtman, J. C. D., Desiderio, S., Renauld, J., Constantinescu, S. N., Ohara, O., Hirano, T., Kubo, M., Singh, S., Khatri, P., Draghici, S., Bader, G. D., Sander, C., Leonard, W. J. and Pandey, A. (2010). NetPath: A public resource of curated signal transduction pathways.  Genome Biology . 11:R3.

Proteins on this pathway have targeted assays available via the CPTAC Assay Portal

Diagram labels: EGF/EGFR signaling pathway; PIP2; Endosome/Multivesicular bodies/Lysozome; Label; LEGEND; LabelCa2+; Protein; mRNA; Enzyme complex; Protein - protein dissociation; Leads to through unknown mechanism; Negative regulation of gene expression; Auto catalysis; Demethylation; Palmitoylation; Proteolytic cleavage; Induced catalysis; Induced activation; Small molecule; Molecule; Translocation; Plasma membrane; Cytoplasm; ERK1/2, ERK5, p38MAPK, JNK and NFKB mediated gene expression; Mol. Association; Extracellular; Endosome; Direct. Phospho; Endoplasmic reticulum; Golgi apparatus; Direct. Ubiquit; Mitochondrion; Nucleus; Direct. Inhibit; Transcript regulat; Direct sumoylat; Direct dephospho; Direct deubiquit